New EGFR Inhibitor from Ficus benghalensis Exerted Potential Anti-Inflammatory Activity via Akt/PI3K Pathway Inhibition
A New EGFR Inhibitor from Ficus benghalensis Exerted Potential Anti-Inflammatory Activity via Akt/PI3K Pathway Inhibition. Rania Alaaeldin, et al. Curr Issues Mol Biol. 2022 Jul;44(7):2967-2981. PMC9324879, F8

Illustrative figure summarizes the anti-inflammatory activity of FAG via the molecular inhibition of EGFR/Akt/PI3K signaling pathway.

Text mining of the figure suggests these Homo sapiens genes: EGFR, MT-CO1, MT-CO2
